MNXR151198: RXN-10978.c

Reaction: 1D-myo-inositol hexakisphosphate + H(+) + phosphate = 3-diphospho-1D-myo-inositol 1,2,4,5,6-pentakisphosphate + H2O
Mass and charge balanced.
EC numbers: 3.6.1.52 (diphosphoinositol-polyphosphate diphosphatase)

The same reaction in each source database:
- MetaCyc RXN-10978: 1D-myo-inositol 3-diphosphate 1,2,4,5,6-pentakisphosphate + H2O = phytate + phosphate + 2 H+
- ModelSEED rxn21278 (RXN-10978.c): H2O + 3-PP-InsP5 = Phosphate + 2 H+ + Phytate
